Organism: Dechloromonas aromatica (strain RCB)

Member: Phosphatidylglycerol--prolipoprotein diacylglyceryl transferase, gene lgt (Daro_0301), UniProt Q47JC1, EC 2.5.1.145
  L-cysteinyl-[prolipoprotein] + a 1,2-diacyl-sn-glycero-3-phospho-(1'-sn-glycerol) = an S-1,2-diacyl-sn-glyceryl-L-cysteinyl-[prolipoprotein] + sn-glycerol 1-phosphate + H(+) [RHEA:56712]
  Location: Cell inner membrane; Multi-pass membrane protein
  Evidence for the pathway: by sequence model

Pathway: lipoprotein biosynthesis (diacylglyceryl transfer) (protein modification) in Dechloromonas aromatica (strain RCB).
